Transport (part 2 of 3)

ModelSEED model template for Gram-positive bacteria, version 7. Each reaction is followed by the functional roles that bring it into a model.

Methyl sulfide [cytosol] <=> Methyl sulfide [extracellular] (rxn08359; universal)
H+ [extracellular] + Deoxyuridine [extracellular] <=> H+ [cytosol] + Deoxyuridine [cytosol] (rxn08376; conditional)
  requires: Nucleoside permease NupC OR Nucleoside permease nupG
Ethanol [cytosol] <=> Ethanol [extracellular] (rxn08428; spontaneous)
Fe+2 [cytosol] <=> Fe+2 [extracellular] (rxn08475; conditional)
  requires: Ferrous iron transport protein B OR Ferrous iron transporter FeoB OR Ferrous iron transport permease EfeU
H+ [extracellular] + Enterobactin [cytosol] <=> H+ [cytosol] + Enterobactin [extracellular] (rxn08508; conditional)
  requires: Enterobactin exporter EntS
H+ [extracellular] + fructoselysine [extracellular] <=> H+ [cytosol] + fructoselysine [cytosol] (rxn08533; conditional)
  requires: Fructoselysine/psicoselysine transporter FrlA
Phosphoenolpyruvate [cytosol] + D-Fructose [extracellular] => Pyruvate [cytosol] + D-fructose-6-phosphate [cytosol] (rxn08535; conditional)
  requires: PTS system, fructose- and mannose-inducible IIA component (EC 2.7.1.69) AND PTS system, fructose- and mannose-inducible IIC component (EC 2.7.1.69) AND PTS system, fructose- and mannose-inducible IID component AND PTS system, fructose- and mannose-inducible IIC component AND PTS system, fructose- and mannose-inducible IID component (EC 2.7.1.69) AND PTS system, fructose- and mannose-inducible IIB component (EC 2.7.1.69) AND PTS system, fructose- and mannose-inducible IIA component AND PTS system, fructose- and mannose-inducible IIB component
2 H+ [extracellular] + Fumarate [extracellular] <=> 2 H+ [cytosol] + Fumarate [cytosol] (rxn08542; conditional)
  requires: Aerobic C4-dicarboxylate transporter for fumarate, L-malate, D-malate, succunate, aspartate
H+ [extracellular] + D-Galactonate [extracellular] <=> H+ [cytosol] + D-Galactonate [cytosol] (rxn08578; conditional)
  requires: D-galactonate transporter
H2O [cytosol] + D-Glucose [cytosol] + Ubiquinone-8 [extracellular] => H+ [cytosol] + GLCN [cytosol] + Ubiquinol-8 [extracellular] (rxn08608; conditional)
  requires: Soluble aldose sugar dehydrogenase, PQQ-dependent (EC 1.1.5.-) OR Glucose dehydrogenase, PQQ-dependent (EC 1.1.5.2)
L-Glutamate [extracellular] + GABA [cytosol] <=> L-Glutamate [cytosol] + GABA [extracellular] (rxn08628; conditional)
  requires: Probable glutamate/gamma-aminobutyrate antiporter
Glycine [extracellular] + Na+ [extracellular] <=> Glycine [cytosol] + Na+ [cytosol] (rxn08661; conditional)
  requires: Na(+)-linked D-alanine glycine permease
H2S [cytosol] <=> H2S [extracellular] (rxn08689; spontaneous)
H2 [cytosol] <=> H2 [extracellular] (rxn08691; spontaneous)
H2O [cytosol] + ATP [cytosol] + Hg2+ [cytosol] => ADP [cytosol] + Phosphate [cytosol] + H+ [cytosol] + Hg2+ [extracellular] (rxn08715; conditional)
  requires: Lead, cadmium, zinc and mercury transporting ATPase (EC 3.6.3.3) (EC 3.6.3.5)
H+ [extracellular] + L-Homoserine [cytosol] => H+ [cytosol] + L-Homoserine [extracellular] (rxn08722; conditional)
  requires: Threonine/homoserine exporter RhtA
2 H+ [cytosol] + H2 [cytosol] + Ubiquinone-8 [cytosol] => 2 H+ [extracellular] + Ubiquinol-8 [cytosol] (rxn08734; conditional)
  requires: Uptake [NiFe] hydrogenase, large subunit HyaB (EC 1.12.99.6) AND Formate hydrogenlyase subunit 3 AND Formate hydrogenlyase subunit 4 AND Uptake hydrogenase large subunit (EC 1.12.99.6) AND Formate hydrogenlyase subunit 2 AND Formate hydrogenlyase subunit 6 AND Uptake [NiFe] hydrogenase, small subunit HyaA (EC 1.12.99.6) AND Formate hydrogenlyase subunit 5 AND Ni/Fe-hydrogenase 2 small subunit HybO (EC 1.12.99.6) AND Cytochrome d ubiquinol oxidase subunit I (EC 1.10.3.-) AND Formate hydrogenlyase subunit 7 AND Ni/Fe-hydrogenase 2 large subunit HybC (EC 1.12.99.6) AND Ni,Fe-hydrogenase III medium subunit AND Uptake hydrogenase small subunit precursor (EC 1.12.99.6) AND Formate hydrogenlyase complex 3 iron-sulfur protein AND Ni,Fe-hydrogenase I cytochrome b subunit
2 H+ [cytosol] + H2 [cytosol] + Menaquinone 8 [cytosol] <=> 2 H+ [extracellular] + Menaquinol 8 [cytosol] (rxn08735; conditional)
  requires: Uptake hydrogenase large subunit (EC 1.12.99.6) AND Uptake hydrogenase small subunit precursor (EC 1.12.99.6)
2 H+ [cytosol] + H2 [cytosol] + 2-Demethylmenaquinone 8 [cytosol] <=> 2 H+ [extracellular] + 2-Demethylmenaquinol 8 [cytosol] (rxn08736; conditional)
  requires: Uptake hydrogenase large subunit (EC 1.12.99.6) AND Uptake hydrogenase small subunit precursor (EC 1.12.99.6)
H+ [extracellular] + L-Idonate [extracellular] <=> H+ [cytosol] + L-Idonate [cytosol] (rxn08742; conditional)
  requires: L-idonate, D-gluconate, 5-keto-D-gluconate transporter
H2O [cytosol] + ATP [cytosol] + K+ [extracellular] => ADP [cytosol] + Phosphate [cytosol] + H+ [cytosol] + K+ [cytosol] (rxn08762; conditional)
  requires: Potassium-transporting ATPase B chain (EC 3.6.3.12) (TC 3.A.3.7.1) AND Potassium-transporting ATPase C chain (EC 3.6.3.12) (TC 3.A.3.7.1) AND Potassium-transporting ATPase A chain (EC 3.6.3.12) (TC 3.A.3.7.1)
H+ [extracellular] + LACT [extracellular] <=> H+ [cytosol] + LACT [cytosol] (rxn08781; conditional)
  requires: Lactose permease
L-Lysine [extracellular] + H+ [extracellular] <=> L-Lysine [cytosol] + H+ [cytosol] (rxn08854; conditional)
  requires: Lysine-specific permease
2 H+ [extracellular] + L-Malate [extracellular] <=> 2 H+ [cytosol] + L-Malate [cytosol] (rxn08865; conditional)
  requires: Aerobic C4-dicarboxylate transporter for fumarate, L-malate, D-malate, succunate, aspartate
H2O [cytosol] + ATP [cytosol] + Maltohexaose [extracellular] => ADP [cytosol] + Phosphate [cytosol] + H+ [cytosol] + Maltohexaose [cytosol] (rxn08869; conditional)
  requires: Maltoporin (maltose/maltodextrin high-affinity receptor, phage lambda receptor protein) AND Maltose/maltodextrin ABC transporter, substrate binding periplasmic protein MalE AND Maltose/maltodextrin ABC transporter, permease protein MalF AND Maltose/maltodextrin ABC transporter, permease protein MalG AND Maltose/maltodextrin transport ATP-binding protein MalK (EC 3.6.3.19)
2 Phosphate [cytosol] + D-mannose-6-phosphate [extracellular] <=> 2 Phosphate [extracellular] + D-mannose-6-phosphate [cytosol] (rxn08879; conditional)
  requires: Hexose phosphate transport protein UhpT
Phosphoenolpyruvate [cytosol] + alpha-Mannosylglycerate [extracellular] + H+ [cytosol] => Pyruvate [cytosol] + 2(alpha-D-Mannosyl-6-phosphate)-D-glycerate [cytosol] (rxn08882; conditional)
  requires: PTS system, 2-O-alpha-mannosyl-D-glycerate-specific IIA component AND PTS system, 2-O-alpha-mannosyl-D-glycerate-specific IIA component (EC 2.7.1.195) AND PTS system, 2-O-alpha-mannosyl-D-glycerate-specific IIB component AND PTS system, 2-O-alpha-mannosyl-D-glycerate-specific IIB component (EC 2.7.1.195) AND PTS system, 2-O-alpha-mannosyl-D-glycerate-specific IIC component
Nitrous oxide [cytosol] <=> Nitrous oxide [extracellular] (rxn08966; spontaneous)
Nicotinamide ribonucleotide [extracellular] <=> Nicotinamide ribonucleotide [cytosol] (rxn08995; conditional)
  requires: Ribosyl nicotinamide transporter, PnuC-like
Nitrite [cytosol] <=> Nitrite [extracellular] (rxn08999; conditional)
  requires: Nitrite extrusion protein NarK
H+ [extracellular] + Nitrate [cytosol] + Ubiquinol-8 [cytosol] => H2O [cytosol] + Nitrite [cytosol] + Ubiquinone-8 [cytosol] + H+ [cytosol] (rxn09001; conditional)
  requires: Assimilatory nitrate reductase large subunit (EC:1.7.99.4) AND Ferredoxin-type protein NapG (periplasmic nitrate reductase) AND Respiratory nitrate reductase beta chain (EC 1.7.99.4) AND Respiratory nitrate reductase gamma chain (EC 1.7.99.4) AND Respiratory nitrate reductase subunit, conjectural (EC 1.7.99.4) AND Polyferredoxin NapH (periplasmic nitrate reductase) AND Cytochrome c-type protein NapC AND Respiratory nitrate reductase delta chain (EC 1.7.99.4) AND Periplasmic nitrate reductase (EC 1.7.99.4) AND Respiratory nitrate reductase alpha chain (EC 1.7.99.4)
H+ [extracellular] + Nitrate [cytosol] + Menaquinol 8 [cytosol] => H2O [cytosol] + Nitrite [cytosol] + Menaquinone 8 [cytosol] + H+ [cytosol] (rxn09003; conditional)
  requires: Respiratory nitrate reductase beta chain (EC 1.7.99.4) AND Respiratory nitrate reductase gamma chain (EC 1.7.99.4) AND Respiratory nitrate reductase delta chain (EC 1.7.99.4) AND Assimilatory nitrate reductase large subunit (EC:1.7.99.4) AND Periplasmic nitrate reductase (EC 1.7.99.4) AND Respiratory nitrate reductase alpha chain (EC 1.7.99.4)
Nitrite [cytosol] + Nitrate [extracellular] <=> Nitrite [extracellular] + Nitrate [cytosol] (rxn09004; conditional)
  requires: Nitrate/nitrite transporter OR Nitrate/nitrite transporter NarK OR Nitrate/nitrite transporter NarK/U OR Nitrate/nitrite transporter NarT OR Nitrate/nitrite transporter NarU OR Nitrate/nitrite transporter NarK/U 1 OR Nitrate/nitrite transporter CHU_1319, NarK/U family OR Uncharacterized MFS-type transporter MSMEG_0433, NarK/U family
NO [cytosol] <=> NO [extracellular] (rxn09008; spontaneous)
Ornithine [extracellular] <=> Ornithine [cytosol] (rxn09048; conditional)
  requires: Ornithine transporter
PAN [extracellular] + Na+ [extracellular] <=> PAN [cytosol] + Na+ [cytosol] (rxn09165; conditional)
  requires: Pantothenate:Na+ symporter (TC 2.A.21.1.1)
Propionate [extracellular] + Na+ [extracellular] <=> Propionate [cytosol] + Na+ [cytosol] (rxn09171; conditional)
  requires: Proline/sodium symporter PutP (TC 2.A.21.2.1)
H+ [extracellular] + Phenylpropanoate [extracellular] <=> H+ [cytosol] + Phenylpropanoate [cytosol] (rxn09182; conditional)
  requires: Probable 3-phenylpropionic acid transporter
L-Proline [extracellular] <=> L-Proline [cytosol] (rxn09193; conditional)
  requires: L-Proline/Glycine betaine transporter ProP
H+ [extracellular] + psicoselysine [extracellular] <=> H+ [cytosol] + psicoselysine [cytosol] (rxn09195; conditional)
  requires: Fructoselysine/psicoselysine transporter FrlA
Ornithine [cytosol] + Putrescine [extracellular] <=> Ornithine [extracellular] + Putrescine [cytosol] (rxn09214; conditional)
  requires: Putrescine/proton symporter, putrescine/ornithine antiporter PotE
Phosphoenolpyruvate [cytosol] + Sorbitol [extracellular] => Pyruvate [cytosol] + D-glucitol 6-phosphate [cytosol] (rxn09242; conditional)
  requires: PTS system, glucitol/sorbitol-specific IIB component (EC 2.7.1.198) AND PTS system, glucitol/sorbitol-specific IIC component (EC 2.7.1.69) AND PTS system, glucitol/sorbitol-specific IIA component AND PTS system, glucitol/sorbitol-specific IIC component AND PTS system, glucitol/sorbitol-specific IIC component 2 AND PTS system, glucitol/sorbitol-specific IIA component (EC 2.7.1.198) AND PTS system, glucitol/sorbitol-specific IIB component and second of two IIC components (EC 2.7.1.69) AND PTS system, glucitol/sorbitol-specific IIA component (EC 2.7.1.69)
H+ [extracellular] + Shikimate [extracellular] <=> H+ [cytosol] + Shikimate [cytosol] (rxn09256; conditional)
  requires: Shikimate transporter
Sulfite [cytosol] <=> Sulfite [extracellular] (rxn09260; universal)
H+ [extracellular] + L-Threonine [cytosol] => H+ [cytosol] + L-Threonine [extracellular] (rxn09304; conditional)
  requires: Threonine/homoserine exporter RhtA
H+ [extracellular] + (CH3)3NO [extracellular] + Menaquinol 8 [cytosol] => H2O [extracellular] + (CH3)3N [extracellular] + Menaquinone 8 [cytosol] (rxn09314; conditional)
  requires: Cytochrome c-type protein TorC OR Trimethylamine-N-oxide reductase (EC 1.6.6.9) OR Cytochrome c-type protein TorY OR Trimethylamine-N-oxide reductase associated c-type cytochrome, TorY OR Trimethylamine-N-oxide reductase associated c-type cytochrome, TorC
H+ [cytosol] + (CH3)3NO [cytosol] + 2-Demethylmenaquinol 8 [extracellular] => H2O [cytosol] + (CH3)3N [cytosol] + 2-Demethylmenaquinone 8 [extracellular] (rxn09316; conditional)
  requires: Cytochrome c-type protein TorC OR Trimethylamine-N-oxide reductase (EC 1.6.6.9) OR Cytochrome c-type protein TorY
(CH3)3N [cytosol] <=> (CH3)3N [extracellular] (rxn09318; conditional)
  requires: Trimethylamine permease
H2S2O3 [cytosol] <=> H2S2O3 [extracellular] (rxn09330; universal)
H2O [cytosol] + ATP [cytosol] + tungstate [extracellular] => ADP [cytosol] + Phosphate [cytosol] + H+ [cytosol] + tungstate [cytosol] (rxn09333; conditional)
  requires: Tungstate ABC transporter, substrate-binding protein WtpA AND Tungstate ABC transporter, ATP-binding protein AND Tungstate ABC transporter, substrate-binding protein AND Tungstate ABC transporter, ATP-binding protein WtpC AND Tungstate ABC transporter, permease protein WtpB AND Tungstate ABC transporter, permease protein AND Tungstate ABC transporter, periplasmic substrate-binding protein WtpA
H2O [cytosol] + ATP [cytosol] + Zn2+ [cytosol] <=> ADP [cytosol] + Phosphate [cytosol] + Zn2+ [extracellular] + H+ [cytosol] (rxn09388; conditional)
  requires: Cadmium, zinc and cobalt-transporting P-type ATPase (EC 3.6.3.3) (EC 3.6.3.5)
Zymosterol [extracellular] <=> Zymosterol [cytosol] (rxn09649; gapfilling)
Xylitol [extracellular] <=> Xylitol [cytosol] (rxn09651; gapfilling)
2 H+ [extracellular] + Urea [extracellular] <=> 2 H+ [cytosol] + Urea [cytosol] (rxn09653; gapfilling)
H+ [extracellular] + TRHL [extracellular] <=> H+ [cytosol] + TRHL [cytosol] (rxn09655; gapfilling)
H+ [extracellular] + Sucrose [extracellular] <=> H+ [cytosol] + Sucrose [cytosol] (rxn09658; gapfilling)
Spermine [extracellular] <=> Spermine [cytosol] (rxn09659; gapfilling)
H+ [extracellular] + Spermidine [extracellular] <=> H+ [cytosol] + Spermidine [cytosol] (rxn09660; gapfilling)
H+ [extracellular] + D-Ribose [extracellular] <=> H+ [cytosol] + D-Ribose [cytosol] (rxn09663; gapfilling)
Adenosine 3-5-bisphosphate [extracellular] <=> Adenosine 3-5-bisphosphate [cytosol] (rxn09665; gapfilling)
octadecynoate [extracellular] <=> octadecynoate [cytosol] (rxn09667; gapfilling)
H+ [extracellular] + Nicotinamide ribonucleotide [extracellular] <=> H+ [cytosol] + Nicotinamide ribonucleotide [cytosol] (rxn09670; gapfilling)
L-Methionine [extracellular] + H+ [extracellular] <=> L-Methionine [cytosol] + H+ [cytosol] (rxn09672; gapfilling)
H+ [extracellular] + Maltose [extracellular] <=> H+ [cytosol] + Maltose [cytosol] (rxn09673; gapfilling)
L-Glutamine [extracellular] + H+ [extracellular] <=> L-Glutamine [cytosol] + H+ [cytosol] (rxn09678; gapfilling)
Glycolaldehyde [extracellular] <=> Glycolaldehyde [cytosol] (rxn09680; gapfilling)
H+ [extracellular] + D-Fructose [extracellular] <=> H+ [cytosol] + D-Fructose [cytosol] (rxn09681; gapfilling)
TTP [extracellular] <=> TTP [cytosol] (rxn09686; gapfilling)
H+ [extracellular] + 7-8-Diaminononanoate [extracellular] <=> H+ [cytosol] + 7-8-Diaminononanoate [cytosol] (rxn09689; gapfilling)
H+ [extracellular] + L-Cysteine [extracellular] <=> H+ [cytosol] + L-Cysteine [cytosol] (rxn09690; gapfilling)
H+ [extracellular] + BIOT [extracellular] <=> H+ [cytosol] + BIOT [cytosol] (rxn09693; gapfilling)
Allantoate [extracellular] <=> Allantoate [cytosol] (rxn09697; gapfilling)
H+ [extracellular] + 8-Amino-7-oxononanoate [extracellular] <=> H+ [cytosol] + 8-Amino-7-oxononanoate [cytosol] (rxn09701; gapfilling)
H+ [extracellular] + 5-Aminolevulinate [extracellular] <=> H+ [cytosol] + 5-Aminolevulinate [cytosol] (rxn09702; gapfilling)
0.5 O2 [cytosol] + 2 H+ [cytosol] + mql7 [cytosol] => H2O [cytosol] + 2 H+ [extracellular] + Menaquinone 7 [cytosol] (rxn10045; gapfilling)
H2O [cytosol] + ATP [cytosol] + Stachydrine [extracellular] => ADP [cytosol] + Phosphate [cytosol] + H+ [cytosol] + Stachydrine [cytosol] (rxn10073; gapfilling)
Formate [cytosol] + 3 H+ [cytosol] + Menaquinone 8 [cytosol] => CO2 [cytosol] + 2 H+ [extracellular] + Menaquinol 8 [cytosol] (rxn10115; gapfilling)
DMSO [cytosol] + Menaquinol 8 [extracellular] <=> H2O [cytosol] + Methyl sulfide [cytosol] + Menaquinone 8 [extracellular] (rxn10129; gapfilling)
H2O [cytosol] + ATP [cytosol] + L-Cystine [extracellular] => ADP [cytosol] + Phosphate [cytosol] + H+ [cytosol] + L-Cystine [cytosol] (rxn10415; conditional)
  requires: L-cystine ABC transporter, substrate-binding protein TcyK AND L-cystine ABC transporter (wide substrate range), substrate-binding protein FliY AND L-cystine ABC transporter, substrate-binding protein TcyA / L-cystine ABC transporter, permease protein TcyB AND L-Cystine ABC transporter, periplasmic cystine-binding protein TcyJ AND L-Cystine ABC transporter, periplasmic cystine-binding protein TcyK AND Cystine ABC transporter, permease protein AND L-Cystine ABC transporter, periplasmic cystine-binding protein TcyA AND L-Cystine ABC transporter, permease protein TcyB AND L-cystine ABC transporter, substrate-binding protein TcyA AND L-Cystine ABC transporter, permease protein TcyM AND L-Cystine ABC transporter, permease protein TcyL AND L-Cystine ABC transporter, periplasmic cystine-binding protein AND Cystine ABC transporter, ATP-binding protein AND L-cystine ABC transporter, substrate-binding protein TcyJ AND L-Cystine ABC transporter, ATP-binding protein TcyN AND L-cystine ABC transporter (wide substrate range), permease protein YecS AND Cystine ABC transporter, periplasmic cystine-binding protein FliY AND L-Cystine ABC transporter, ATP-binding protein TcyC AND Cystine ABC transporter, substrate-binding protein AND L-cystine ABC transporter (wide substrate range), ATP-binding protein YecC
H+ [extracellular] + ABEE [extracellular] <=> H+ [cytosol] + ABEE [cytosol] (rxn10421; gapfilling)
H+ [extracellular] + ACTN [extracellular] <=> H+ [cytosol] + ACTN [cytosol] (rxn10426; gapfilling)
H+ [extracellular] + ALCTT [extracellular] <=> H+ [cytosol] + ALCTT [cytosol] (rxn10438; gapfilling)
H2O [cytosol] + ATP [cytosol] + Ca2+ [extracellular] => ADP [cytosol] + Phosphate [cytosol] + Ca2+ [cytosol] + H+ [cytosol] (rxn10447; gapfilling)
H2O [cytosol] + ATP [cytosol] + Cob(I)alamin-HBI [extracellular] => ADP [cytosol] + Phosphate [cytosol] + H+ [cytosol] + Cob(I)alamin-HBI [cytosol] (rxn10450; gapfilling)
H2O [cytosol] + ATP [cytosol] + Cd2+ [extracellular] => ADP [cytosol] + Phosphate [cytosol] + H+ [cytosol] + Cd2+ [cytosol] (rxn10453; gapfilling)
MTTL [extracellular] <=> MTTL [cytosol] (rxn10470; universal)
Methane [extracellular] <=> Methane [cytosol] (rxn10471; spontaneous)
CO [cytosol] <=> CO [extracellular] (rxn10480; gapfilling)
H+ [extracellular] + (CH3)2NH [extracellular] <=> H+ [cytosol] + (CH3)2NH [cytosol] (rxn10497; gapfilling)
1.8 H+ [cytosol] + H2 [extracellular] + methanophenazine (oxidized) [cytosol] => 1.8 H+ [extracellular] + methanophenazine (reduced) [cytosol] (rxn10517; gapfilling)
H2O [cytosol] + ATP [cytosol] + K+ [extracellular] => ADP [cytosol] + Phosphate [cytosol] + H+ [extracellular] + K+ [cytosol] (rxn10558; gapfilling)
H+ [extracellular] + 4-Hydroxyphenylacetate [extracellular] <=> H+ [cytosol] + 4-Hydroxyphenylacetate [cytosol] (rxn10559; gapfilling)
H+ [cytosol] + Indoleacetate [cytosol] <=> H+ [extracellular] + Indoleacetate [extracellular] (rxn10560; gapfilling)
Methanol [extracellular] <=> Methanol [cytosol] (rxn10570; spontaneous)
H+ [extracellular] + monomethylamine [extracellular] <=> H+ [cytosol] + monomethylamine [cytosol] (rxn10573; gapfilling)
1.7 Na+ [cytosol] + CoM [cytosol] + N5-methyl-tetrahydrosarcinapterin [cytosol] <=> 1.7 Na+ [extracellular] + Methyl CoM [cytosol] + tetrahydrosarcinapterin [cytosol] (rxn10576; gapfilling)
N2 [extracellular] => N2 [cytosol] (rxn10577; spontaneous)
H2O [cytosol] + ATP [cytosol] + K+ [extracellular] + Na+ [cytosol] => ADP [cytosol] + Phosphate [cytosol] + H+ [cytosol] + K+ [cytosol] + Na+ [extracellular] (rxn10578; gapfilling)
H+ [extracellular] + PACT [extracellular] <=> H+ [cytosol] + PACT [cytosol] (rxn10587; gapfilling)
H+ [extracellular] + Sulfite [extracellular] <=> H+ [cytosol] + Sulfite [cytosol] (rxn10604; gapfilling)
S [extracellular] <=> S [cytosol] (rxn10605; gapfilling)
H+ [extracellular] + (CH3)3N [extracellular] <=> H+ [cytosol] + (CH3)3N [cytosol] (rxn10614; gapfilling)
unknown degradation product of cbl1 for adocbl-HBI synthesis [extracellular] <=> unknown degradation product of cbl1 for adocbl-HBI synthesis [cytosol] (rxn10616; gapfilling)
unknown riboflavin degradation product [extracellular] <=> unknown riboflavin degradation product [cytosol] (rxn10617; gapfilling)
2 Cytochrome c3+ [extracellular] + QH2 [extracellular] <=> 2 H+ [cytosol] + 2 Cytochrome c2+ [extracellular] + Q [extracellular] (rxn10811; gapfilling)
H+ [extracellular] + L-Lactate [cytosol] <=> H+ [cytosol] + L-Lactate [extracellular] (rxn10818; gapfilling)
phenol palmitic acid [extracellular] <=> phenol palmitic acid [cytosol] (rxn10819; gapfilling)
K+ [cytosol] + Na+ [extracellular] <=> K+ [extracellular] + Na+ [cytosol] (rxn10820; gapfilling)
H2O [cytosol] + ATP [cytosol] + D-Arabinose [extracellular] => ADP [cytosol] + Phosphate [cytosol] + H+ [cytosol] + D-Arabinose [cytosol] (rxn10822; gapfilling)
phenol phthiocerol dimycocerosate (Mtb) [cytosol] <=> phenol phthiocerol dimycocerosate (Mtb) [extracellular] (rxn10825; gapfilling)
H2CO3 [extracellular] <=> H2CO3 [cytosol] (rxn10826; gapfilling)
bimane [cytosol] <=> bimane [extracellular] (rxn10830; gapfilling)
H2O [cytosol] + ATP [cytosol] + Maltoheptaose [extracellular] => ADP [cytosol] + Phosphate [cytosol] + H+ [cytosol] + Maltoheptaose [cytosol] (rxn10833; gapfilling)
acetyl-cystine-bimane [cytosol] <=> acetyl-cystine-bimane [extracellular] (rxn10835; gapfilling)
Propionate [extracellular] <=> Propionate [cytosol] (rxn10836; gapfilling)
phthiocerol dimycocerosate A (Mtb) [cytosol] <=> phthiocerol dimycocerosate A (Mtb) [extracellular] (rxn10837; gapfilling)
H2O [cytosol] + ATP [cytosol] + TRHL [extracellular] => ADP [cytosol] + Phosphate [cytosol] + H+ [cytosol] + TRHL [cytosol] (rxn10839; gapfilling)
  requires: Trehalose ABC transporter, permease component 2 AND Trehalose ABC transporter, permease protein AND Trehalose ABC transporter, permease component 1 AND Trehalose ABC transporter, substrate-binding protein AND Trehalose/maltose ABC transporter, substrate binding periplasmic protein AND Trehalose ABC transporter, ATP-binding protein
H2O [cytosol] + ATP [cytosol] + Citrate [extracellular] => ADP [cytosol] + Phosphate [cytosol] + H+ [cytosol] + Citrate [cytosol] (rxn10842; gapfilling)
Nicotinamide [extracellular] <=> Nicotinamide [cytosol] (rxn10867; gapfilling)
H2O [cytosol] + ATP [cytosol] + L-Serine [extracellular] => ADP [cytosol] + Phosphate [cytosol] + L-Serine [cytosol] + H+ [cytosol] (rxn10883; gapfilling)
H+ [extracellular] + Fumarate [cytosol] <=> H+ [cytosol] + Fumarate [extracellular] (rxn10901; gapfilling)
NADPH [cytosol] + 3 H+ [cytosol] + Menaquinone6 [cytosol] <=> NADP [cytosol] + 2 H+ [extracellular] + Menaquinol6 [cytosol] (rxn10910; gapfilling)
Acetamide [extracellular] <=> Acetamide [cytosol] (rxn10936; gapfilling)
Acrylamide [extracellular] <=> Acrylamide [cytosol] (rxn10941; gapfilling)
2 H+ [cytosol] + H2 [extracellular] + Menaquinone6 [cytosol] => 2 H+ [extracellular] + Menaquinol6 [cytosol] (rxn10968; gapfilling)
H+ [extracellular] + Nitrate [cytosol] <=> H+ [cytosol] + Nitrate [extracellular] (rxn10977; gapfilling)
H+ [extracellular] + Orotate [extracellular] <=> H+ [cytosol] + Orotate [cytosol] (rxn10978; gapfilling)
Pimelate [extracellular] <=> Pimelate [cytosol] (rxn10979; gapfilling)
2 H+ [cytosol] + 2 Cytochrome c3+ [cytosol] + Menaquinol6 [cytosol] <=> 4 H+ [extracellular] + 2 Cytochrome c2+ [cytosol] + Menaquinone6 [cytosol] (rxn10990; gapfilling)
Ca2+ [extracellular] + Citrate [extracellular] <=> Ca2+ [cytosol] + Citrate [cytosol] (rxn11077; gapfilling)
Citrate [extracellular] + Mg [extracellular] <=> Citrate [cytosol] + Mg [cytosol] (rxn11078; gapfilling)
H+ [extracellular] + Lactate [extracellular] <=> H+ [cytosol] + Lactate [cytosol] (rxn11116; gapfilling)
2 H+ [extracellular] + L-Malate [extracellular] + Na+ [cytosol] + Lactate [cytosol] <=> 2 H+ [cytosol] + L-Malate [cytosol] + Na+ [extracellular] + Lactate [extracellular] (rxn11137; gapfilling)
H+ [extracellular] + DPEP [extracellular] <=> H+ [cytosol] + DPEP [cytosol] (rxn11229; gapfilling)
H+ [extracellular] + TPEP [extracellular] <=> H+ [cytosol] + TPEP [cytosol] (rxn11230; gapfilling)
ACTN [cytosol] <=> ACTN [extracellular] (rxn11319; gapfilling)
ALCTT [cytosol] <=> ALCTT [extracellular] (rxn11320; gapfilling)
BDOH [cytosol] <=> BDOH [extracellular] (rxn11322; spontaneous)
H+ [extracellular] + Cysteine [extracellular] <=> H+ [cytosol] + L-Cysteine [cytosol] (rxn11324; gapfilling)
DTYL [cytosol] <=> DTYL [extracellular] (rxn11325; gapfilling)
HPL [cytosol] <=> HPL [extracellular] (rxn11329; gapfilling)
H+ [extracellular] + Nicotinamide [extracellular] <=> H+ [cytosol] + Nicotinamide [cytosol] (rxn11334; gapfilling)
PACT [cytosol] <=> PACT [extracellular] (rxn11336; gapfilling)
PLCT [cytosol] <=> PLCT [extracellular] (rxn11338; gapfilling)
Phosphoenolpyruvate [cytosol] + Galactose [extracellular] <=> Pyruvate [cytosol] + 6-Phospho-D-galactose [cytosol] (rxn11342; gapfilling)
  requires: PTS system, galactose-specific IIA component (EC 2.7.1.204) AND PTS system, galactose-specific IIC component AND PTS system, galactose-specific IIB component (EC 2.7.1.204) AND PTS system, galactose-specific IIB component (EC 2.7.1.69) AND PTS system, galactose-specific IIC component (EC 2.7.1.69) AND PTS system, galactose-specific IIA component (EC 2.7.1.69)
Butyrate [extracellular] <=> Butyrate [cytosol] (rxn11382; gapfilling)
H+ [extracellular] + N-Acetyl-D-chondrosamine [extracellular] <=> H+ [cytosol] + N-Acetyl-D-chondrosamine [cytosol] (rxn11396; gapfilling)
H+ [extracellular] + beta-Methylglucoside [extracellular] <=> H+ [cytosol] + beta-Methylglucoside [cytosol] (rxn11397; gapfilling)
2 H+ [extracellular] + meso-Tartrate [extracellular] <=> 2 H+ [cytosol] + meso-Tartrate [cytosol] (rxn11398; gapfilling)
H+ [extracellular] + L-Gulonolactone [extracellular] <=> H+ [cytosol] + L-Gulonolactone [cytosol] (rxn11399; gapfilling)
H+ [extracellular] + 2',3'-Cyclic AMP [extracellular] <=> H+ [cytosol] + 2',3'-Cyclic AMP [cytosol] (rxn11400; gapfilling)
H+ [extracellular] + 2',3'-Cyclic CMP [extracellular] <=> H+ [cytosol] + 2',3'-Cyclic CMP [cytosol] (rxn11401; gapfilling)
H+ [extracellular] + 2',3'-Cyclic UMP [extracellular] <=> H+ [cytosol] + 2',3'-Cyclic UMP [cytosol] (rxn11402; gapfilling)
H+ [extracellular] + Uridine 2'-phosphate [extracellular] <=> H+ [cytosol] + Uridine 2'-phosphate [cytosol] (rxn11403; gapfilling)
H+ [extracellular] + Methyl beta-D-galactoside [extracellular] <=> H+ [cytosol] + Methyl beta-D-galactoside [cytosol] (rxn11404; gapfilling)
2 H+ [extracellular] + N-Carbamyl-L-glutamate [extracellular] <=> 2 H+ [cytosol] + N-Carbamyl-L-glutamate [cytosol] (rxn11406; gapfilling)
H+ [extracellular] + L-Threonine phosphate [extracellular] <=> H+ [cytosol] + L-Threonine phosphate [cytosol] (rxn11407; gapfilling)
4-Hydroxy-benzylalcohol [extracellular] <=> 4-Hydroxy-benzylalcohol [cytosol] (rxn12376; gapfilling)
Anthranilate [extracellular] <=> Anthranilate [cytosol] (rxn12383; gapfilling)
Phenylcarbinol [extracellular] <=> Phenylcarbinol [cytosol] (rxn12384; gapfilling)
SALC [extracellular] <=> SALC [cytosol] (rxn12401; gapfilling)
Octane [extracellular] <=> Octane [cytosol] (rxn12402; gapfilling)
D-Aspartate [extracellular] <=> D-Aspartate [cytosol] (rxn12404; gapfilling)
4-Guanidinobutanoate [extracellular] <=> 4-Guanidinobutanoate [cytosol] (rxn12407; gapfilling)
benzylacetate [extracellular] <=> benzylacetate [cytosol] (rxn12408; gapfilling)
ethylsalicylate [extracellular] <=> ethylsalicylate [cytosol] (rxn12409; gapfilling)
Aspirin [extracellular] <=> Aspirin [cytosol] (rxn12410; gapfilling)
4-hydroxybenzylacetate [extracellular] <=> 4-hydroxybenzylacetate [cytosol] (rxn12411; gapfilling)
Dihydrocaffeic acid [extracellular] <=> Dihydrocaffeic acid [cytosol] (rxn12412; gapfilling)
Fe [extracellular] <=> Fe [cytosol] (rxn12420; gapfilling)
H2O [cytosol] + ATP [cytosol] + Toluol [extracellular] => ADP [cytosol] + Phosphate [cytosol] + H+ [cytosol] + Toluol [cytosol] (rxn12443; gapfilling)
2 H+ [extracellular] + Carbamoylphosphate [extracellular] <=> 2 H+ [cytosol] + Carbamoylphosphate [cytosol] (rxn12519; gapfilling)
H+ [extracellular] + D-Allose [extracellular] <=> H+ [cytosol] + D-Allose [cytosol] (rxn12520; gapfilling)
H+ [extracellular] + D-Threonine [extracellular] <=> H+ [cytosol] + D-Threonine [cytosol] (rxn12521; gapfilling)
H+ [extracellular] + 2-Oxobutyrate [extracellular] <=> H+ [cytosol] + 2-Oxobutyrate [cytosol] (rxn12522; gapfilling)
H+ [extracellular] + ala-L-glu-L [extracellular] <=> H+ [cytosol] + ala-L-glu-L [cytosol] (rxn12523; gapfilling)
H+ [extracellular] + alpha-Methyl-D-glucoside [extracellular] <=> H+ [cytosol] + alpha-Methyl-D-glucoside [cytosol] (rxn12524; gapfilling)
H+ [extracellular] + MEK [extracellular] <=> H+ [cytosol] + MEK [cytosol] (rxn12525; gapfilling)
H+ [cytosol] + GLUM [extracellular] <=> H+ [extracellular] + GLUM [cytosol] (rxn12526; gapfilling)
H+ [cytosol] + Lanthionine [extracellular] <=> H+ [extracellular] + Lanthionine [cytosol] (rxn12527; gapfilling)
H+ [extracellular] + Acetylcysteine [extracellular] <=> H+ [cytosol] + Acetylcysteine [cytosol] (rxn12528; gapfilling)
H+ [extracellular] + Glycerol [extracellular] <=> H+ [cytosol] + Glycerol [cytosol] (rxn12529; gapfilling)
  requires: glycerol:H+ symporter Gup1 OR Glycerol proton symporter of the plasma membrane OR Glycerol proton symporter of the plasma membrane, subject to glucose-induced inactivation OR glycerol:H+ symporter, variant OR glucose-inactivated glycerol proton symporter STL1
H+ [extracellular] + D-Aspartate [extracellular] <=> H+ [cytosol] + D-Aspartate [cytosol] (rxn12530; gapfilling)
H+ [extracellular] + D-Methionine [extracellular] <=> H+ [cytosol] + D-Methionine [cytosol] (rxn12531; gapfilling)
H+ [extracellular] + Xylitol [extracellular] <=> H+ [cytosol] + Xylitol [cytosol] (rxn12532; gapfilling)
H+ [cytosol] + Phenethylamine [extracellular] <=> H+ [extracellular] + Phenethylamine [cytosol] (rxn12533; gapfilling)
H+ [extracellular] + Djenkolate [extracellular] <=> H+ [cytosol] + Djenkolate [cytosol] (rxn12534; gapfilling)
H+ [extracellular] + Isethionate [extracellular] <=> H+ [cytosol] + Isethionate [cytosol] (rxn12535; gapfilling)
H+ [extracellular] + sorbate [extracellular] <=> H+ [cytosol] + sorbate [cytosol] (rxn12536; gapfilling)
H+ [extracellular] + D-fructose-6-phosphate [extracellular] <=> H+ [cytosol] + D-fructose-6-phosphate [cytosol] (rxn12537; gapfilling)
H+ [extracellular] + Tween 80 [extracellular] <=> H+ [cytosol] + Tween 80 [cytosol] (rxn12538; gapfilling)
H+ [extracellular] + Salicin [extracellular] <=> H+ [cytosol] + Salicin [cytosol] (rxn12540; gapfilling)
H+ [extracellular] + Ethionine [extracellular] <=> H+ [cytosol] + Ethionine [cytosol] (rxn12541; gapfilling)
H+ [extracellular] + gly-asn-L [extracellular] <=> H+ [cytosol] + gly-asn-L [cytosol] (rxn12542; gapfilling)
2 H+ [extracellular] + sebacate [extracellular] <=> 2 H+ [cytosol] + sebacate [cytosol] (rxn12543; gapfilling)
H+ [extracellular] + met-L-ala-L [extracellular] <=> H+ [cytosol] + met-L-ala-L [cytosol] (rxn12544; gapfilling)
3 H+ [extracellular] + 3-Oxalomalate [extracellular] <=> 3 H+ [cytosol] + 3-Oxalomalate [cytosol] (rxn12545; gapfilling)
H+ [extracellular] + Lactitol dihydrate [extracellular] <=> H+ [cytosol] + Lactitol dihydrate [cytosol] (rxn12546; gapfilling)
H+ [extracellular] + 2',3'-Cyclic GMP [extracellular] <=> H+ [cytosol] + 2',3'-Cyclic GMP [cytosol] (rxn12547; gapfilling)
H+ [extracellular] + Amylotriose [extracellular] <=> H+ [cytosol] + Amylotriose [cytosol] (rxn12548; gapfilling)
H+ [extracellular] + 4-Hydroxybenzoate [extracellular] <=> H+ [cytosol] + 4-Hydroxybenzoate [cytosol] (rxn12549; gapfilling)
  requires: 4-hydroxybenzoate transporter
H+ [extracellular] + 2-Oxovalerate [extracellular] <=> H+ [cytosol] + 2-Oxovalerate [cytosol] (rxn12550; gapfilling)
H+ [extracellular] + D-Lyxitol [extracellular] <=> H+ [cytosol] + D-Lyxitol [cytosol] (rxn12551; gapfilling)
H+ [extracellular] + Gly-Met [extracellular] <=> H+ [cytosol] + Gly-Met [cytosol] (rxn12552; gapfilling)
H+ [extracellular] + Glycerone [extracellular] <=> H+ [cytosol] + Glycerone [cytosol] (rxn12553; gapfilling)
H+ [extracellular] + Taurine [extracellular] <=> H+ [cytosol] + Taurine [cytosol] (rxn12554; gapfilling)
H+ [extracellular] + Gly-Gln [extracellular] <=> H+ [cytosol] + Gly-Gln [cytosol] (rxn12555; gapfilling)
H+ [extracellular] + Decanoate [extracellular] <=> H+ [cytosol] + Decanoate [cytosol] (rxn12556; gapfilling)
2 H+ [extracellular] + S-Citramalate [extracellular] <=> 2 H+ [cytosol] + S-Citramalate [cytosol] (rxn12557; gapfilling)
2 H+ [extracellular] + Ala-Leu [extracellular] <=> 2 H+ [cytosol] + Ala-Leu [cytosol] (rxn12558; gapfilling)